Besilesomab (INN)
KEGG drug D10844
Also called: Scintimun (TN)

## Properties
Type: Monoclonal antibody

## Efficacy
Diagnostic aid

## Classification
Anatomical Therapeutic Chemical (ATC) classification > V VARIOUS > V09 DIAGNOSTIC RADIOPHARMACEUTICALS > V09H INFLAMMATION AND INFECTION DETECTION > V09HA Technetium (99mTc) compounds > V09HA03 Technetium (99mTc) antigranulocyte antibody
New drug approvals in Europe [br08329.html] > European public assessment reports (EPAR) authorised medicine

## Comment
Radionuclide imaging, Osteomyelitis
ATC code: V09HA03

## Cross-references
CAS: 537694-98-7
PubChem: 319902644
